A mathematical model

Compartments: EX; C; Ca_store; M; ERM

Species
- RLPAC_M [M]: initial 0
- dynamin [C]: initial 10
- endocytosis [M]: initial 0
- PI_M [M]: initial 140000
- KCNQ_M [M]: initial 0
- G_GDP_M [M]: initial 40
- C1_dom_C [C]: initial 0
- PH_YFP_PIP2_M [M]: initial 0
- RLPA2_M [M]: initial 0
- PA_2AG_M [M]: initial 0
- IP3_C [C]: initial 0.015
- RLGbeta_M [M]: initial 0
- KCNQ_PIP2_M [M]: initial 0
- PLC_M [M]: initial 10
- Ca_Fura4F_C [C]: initial 0
- GaGTP_M [M]: initial 0
- GaGDP_PLC_M [M]: initial 0
- K_C [C]: initial 100000
- RLP_M [M]: initial 0
- Gbeta_M [M]: initial 0
- Fura4F_C [C]: initial 0
- RGbeta_M [M]: initial 0
- R_M [M]: initial 5000
- Ga_GDP_M [M]: initial 0
- RG_GDP_M [M]: initial 0
- Arrestin2 [C]: initial 7.5
- IP3_LibraVIII_C [C]: initial 0
- IP3_PH_YFP_C [C]: initial 0
- PIP2_M [M]: initial 5000
- Ca_Ca_store [Ca_store]: initial 400
- boundPIP2_M [M]: initial (( - 1.0 + foldPIP2) * PIP2_M)
- LibraVIII_C [C]: initial 0
- DAG_M [M]: initial 13
- AP_EX [EX]: initial 0
- Palk_C1 [C]: initial 1
- PH_YFP_C [C]: initial 0
- RL_M [M]: initial 0
- GaGTP_PLC_M [M]: initial 0
- noninactiveIP3R [ERM]: initial 1
- RLG_GDP_M [M]: initial 0
- K_EX [EX]: initial 0
- PKC_cyto [C]: initial 1
- Palk_C2 [C]: initial 0
- Ca_C [C]: initial 0.13
- PKC_DAG_M [M]: initial 0
- RP_M [M]: initial 0
- Palk_O4 [C]: initial 0
- IP3_pipette [EX]: initial 0
- C1_DAG_M [M]: initial 0
- AP_conc_EX [EX]: initial 100
- PI4P_M [M]: initial 3600
- inactiveIP3R [ERM]: initial 0
- Palk_C3 [C]: initial 0
- RLPA1 [M]: initial 0
- Arrestin1 [C]: initial 7.5

Reactions
1. PIP5K_5Pase: PI4P_M [M] <=> PIP2_M [M]
   rate = ((Kf * PI4P_M) - (Kr * PIP2_M))
   with Kf = (foldPIP2 * (((t < start) * k5K_rest) + ((t >= start) * (t < end) * k5k_Oxo) + ((t >= end) * k5K_recovery))) s-1, Kr = (0.014 * ((k5r_basal * (t < start)) + (k5r_stim * (t >= start) * (t < end)) + (k5r_recovery * (t > end))) * foldPIP2) s-1, k5K_rest = 0.02 s-1, k5k_Oxo = (k5K_rest + ((stim_5k - k5K_rest + k5k_base) * scale5K * (1.0 - exp(((start - t) / tau_stim_onset))))) s-1, k5K_recovery = ((exp(((end - t) / tau_stim_recovery)) * scale5K * (stim_5k - k5K_rest + k5k_base)) + k5K_rest) s-1, scale5K = 1 1, stim_5k = (stim_5K_max / (1.0 + exp( - (277.77777777777777 * ( - 0.0175 + OxoMforKinases))))) s-1, stim_5K_max = 5.75 s-1, k5r_basal = 1 s-1, k5r_stim = 3 s-1, k5r_recovery = 1 s-1
   in M
2. PH_YFP_PIP2: PH_YFP_C [C] + PIP2_M [M] <=> PH_YFP_PIP2_M [M]
   rate = (((Kf * PH_YFP_C) * PIP2_M) - (Kr * PH_YFP_PIP2_M))
   with Kf = speed_PH_PIP2 s-1.uM-1, Kr = (KD_PH_PIP2 * speed_PH_PIP2) s-1
   in M
3. NE_RLG: RLG_GDP_M [M] <=> RLGbeta_M [M] + GaGTP_M [M]
   rate = (Kf * RLG_GDP_M)
   with Kf = 0.65 s-1
   in M
4. reaction 1 for phosphorylation of ligand bound receptor: RL_M [M] <=> RLP_M [M]
   modifier: PKC_DAG_M [M]
   rate = ((kf_RL_M * RL_M * ((weighting_factor_PKC * PKC_DAG_M) + (weighting_factor_GRK * GRK_M))) - (kr_RLP_M * RLP_M))
   with GRK_M = ((GRK_M_basal * (t < start)) + (GRK_M_stim * (t >= start) * (t < end)) + (GRK_M_recovery * (t > end))) molecules.um-2, weighting_factor_GRK = 0.5 1, kf_RL_M = ((kf_RL_M_basal * (t < start)) + (kf_RL_M_stim * (t >= start) * (t <= end)) + (kf_RL_M_recovery * (t > end))) um2.molecules-1.s-1, kr_RLP_M = ((kr_RLP_M_basal * (t < start)) + (kr_RLP_M_stim * (t >= start) * (t < end)) + (kr_RLP_M_recovery * (t > end))) s-1, weighting_factor_PKC = 0.5 1, GRK_M_basal = 0 molecules.um-2, GRK_M_stim = 600 molecules.um-2, GRK_M_recovery = 0 molecules.um-2, kf_RL_M_basal = 0.0001 um2.molecules-1.s-1, kf_RL_M_stim = 1 um2.molecules-1.s-1, kf_RL_M_recovery = 0.0001 um2.molecules-1.s-1, kr_RLP_M_stim = 0.0125 s-1, kr_RLP_M_basal = 0.01 s-1, kr_RLP_M_recovery = 0.01 s-1
   in M
5. reconstitution: Gbeta_M [M] + Ga_GDP_M [M] <=> G_GDP_M [M]
   rate = (Kf * Gbeta_M * Ga_GDP_M)
   with Kf = 1 um2.molecules-1.s-1
   in M
6. G2: RL_M [M] + G_GDP_M [M] <=> RLG_GDP_M [M]
   rate = (((Kf * RL_M) * G_GDP_M) - (Kr * RLG_GDP_M))
   with Kf = KfG2 um2.s-1.molecules-1, Kr = KrG2 s-1
   in M
7. DAGPase: DAG_M [M] <=> PA_2AG_M [M]
   rate = (Kf * DAG_M)
   with Kf = 0.1 s-1
   in M
8. GTPase_Ga: GaGTP_M [M] <=> Ga_GDP_M [M]
   rate = (Kf * GaGTP_M)
   with Kf = 0.026 s-1
   in M
9. PLCassoc: PLC_M [M] + GaGTP_M [M] <=> GaGTP_PLC_M [M]
   rate = (((Kf * PLC_M) * GaGTP_M) - (Kr * GaGTP_PLC_M))
   with Kf = 1 um2.s-1.molecules-1, Kr = 0 s-1
   in M
10. PH_YFP_IP3: IP3_C [C] + PH_YFP_C [C] <=> IP3_PH_YFP_C [C]
   rate = (((Kf * IP3_C) * PH_YFP_C) - (Kr * IP3_PH_YFP_C))
   with Kf = speed_PH_IP3 s-1.uM-1, Kr = (KD_PH_IP3 * speed_PH_IP3) s-1
   in C
11. r12: Palk_C1 [C] <=> Palk_C2 [C]
   modifier: IP3_C [C]
   rate = ((Kf * Palk_C1) - (Kr * Palk_C2))
   with Kf = (q12 * perms2pers) s-1, Kr = (q21 * perms2pers) s-1, q12 = 0.74 1, q21 = ((VP21 / (1.0 + (kp21 * (IP3_nM ^ 3.0)))) + bp21) 1, VP21 = 0.0949 1, IP3_nM = (IP3_C * uM2nM) 1, bp21 = 0.11 1, kp21 = 5e-10 1
   in C
12. L2: RG_GDP_M [M] + AP_EX [EX] <=> RLG_GDP_M [M]
   rate = (((Kf * RG_GDP_M) * AP_EX) - (Kr * RLG_GDP_M))
   with Kf = KfL2 s-1.uM-1, Kr = KrL2 s-1
   in M
13. clathrin formation rate: dynamin [C] + RLPA2_M [M] <=> RLPAC_M [M]
   modifier: PIP2_M [M]
   rate = ((kf_RLPA_M * RLPA2_M * dynamin * (PIP2_M ^ 3.0) / (Kdynamin_binding + dynamin) / ((PIP2_M ^ 3.0) + (K_PIP2_M ^ 3.0))) - kr_RLPAC_M)
   with Kdynamin_binding = 0.2 uM, K_PIP2_M = 5000 molecules.um-2, kf_RLPA_M = 0 s-1, kr_RLPAC_M = 0 molecules.um-2.s-1
   in M
14. h_reaction_IP3Rinactivation: noninactiveIP3R [ERM] <=> inactiveIP3R [ERM]
   modifier: Ca_C [C]
   rate = - ((KD_inh_Ca_IP3R - ((Ca_C + KD_inh_Ca_IP3R) * h)) * Kon_Ca_IP3R)
   with KD_inh_Ca_IP3R = 0.2 uM, Kon_Ca_IP3R = 2.7 molecules.um-2.uM-1.s-1
   in ERM
15. L1: R_M [M] + AP_EX [EX] <=> RL_M [M]
   rate = (((Kf * R_M) * AP_EX) - (Kr * RL_M))
   with Kf = KfL1 s-1.uM-1, Kr = KrL1 s-1, KfL1 = (KrL1 / KL1) uM-1.s-1
   in M
16. PLC_on_PI4P: PI4P_M [M] <=> DAG_M [M]
   modifier: GaGTP_PLC_M [M] (raises the rate)
   rate = (PI4P_M * PLC_efficiency_PIP * (PLC_basal + (GaGTP_PLC_M * K_plc)))
   with PLC_efficiency_PIP = 1 1
   in M
17. reaction 2 for phosphorylation of receptor: R_M [M] <=> RP_M [M]
   modifier: PKC_DAG_M [M] (raises the rate)
   rate = ((kf_R_M * R_M * PKC_DAG_M) - (kr_RP_M * RP_M))
   with kr_RP_M = ((kr_RP_M_basal * (t < start)) + (kr_RP_M_stim * (t >= start) * (t <= end)) + (kr_RP_M_recovery * (t > end))) s-1, kr_RP_M_stim = 2, kf_R_M = ((kf_R_M_basal * (t < start)) + (kf_R_M_stim * (t >= start) * (t <= end)) + (kf_R_M_recovery * (t > end))) s-1, kf_R_M_stim = 10, kf_R_M_basal = 0.0001, kr_RP_M_recovery = 2, kf_R_M_recovery = 0.0001, kr_RP_M_basal = 2
   in M
18. NE_G: G_GDP_M [M] <=> GaGTP_M [M] + Gbeta_M [M]
   rate = ((Kf * G_GDP_M) - ((Kr * GaGTP_M) * Gbeta_M))
   with Kf = 1.5e-05 s-1, Kr = 0 um2.s-1.molecules-1
   in M
19. ligand2: RP_M [M] + AP_EX [EX] <=> RLP_M [M]
   rate = (((Kf * RP_M) * AP_EX) - (Kr * RLP_M))
   with Kf = kfL2 s-1.uM-1, Kr = krL2 s-1, kfL2 = (krL2 / KL2) uM-1.s-1, krL2 = 5.55556 s-1, KL2 = 60 uM
   in M
20. r24: Palk_C2 [C] <=> Palk_O4 [C]
   rate = ((Kf * Palk_C2) - (Kr * Palk_O4))
   with Kf = q24 s-1, Kr = q42 s-1, q24 = (7.84 * perms2pers) s-1, q42 = (3.6 * perms2pers) s-1
   in C
21. IP3deg_Palk: IP3_C [C] => (nothing)
   modifier: Ca_C [C]
   rate = (Kf * IP3_C)
   with Kf = (r_Palk_IP3ase * (k5P + (k3K * Ca_C * Ca_C / ((Ca_C * Ca_C) + (kdeg * kdeg))))) s-1, Kr = 0 uM.s-1, k3K = 40 s-1, r_Palk_IP3ase = 0 1, k5P = 0.005 s-1, kdeg = 0.4 uM
   in C
22. PI4K_4Pase: PI_M [M] <=> PI4P_M [M]
   rate = ((Kf * PI_M) - (Kr * PI4P_M))
   with Kf = (foldPIP2 * ((K4_recover * (t > end)) + (K4_rest * (t < start)) + (K4_Oxo * (t >= start) * (t <= end)))) s-1, Kr = (0.03 * ((k4r_basal * (t < start)) + (k4r_stim * (t >= start) * (t <= end)) + (k4r_recovery * (t > end)))) s-1, K4_Oxo = (K4_rest + ((stim_4k - K4_rest + K4_base) * scale4K * (1.0 - exp(((100.0 - t) / tau_stim_onset))))) s-1, K4_rest = 0.00026 s-1, K4_recover = ((exp(((end - t) / tau_stim_recovery)) * scale4K * (stim_4k - K4_rest + K4_base)) + K4_rest) s-1, scale4K = 0.75 1, K4_base = 0.00023534 s-1, stim_4k = (stim_4k_max / (1.0 + exp( - (277.77777777777777 * ( - 0.0175 + OxoMforKinases))))) s-1, stim_4k_max = 0.225 s-1, k4r_stim = 6.25 s-1, k4r_basal = 1 s-1, k4r_recovery = 1 s-1
   in M
23. IP3_dialysis: IP3_pipette [EX] <=> IP3_C [C]
   rate = ((Kf * IP3_pipette) - (Kr * IP3_C))
   with Kf = (0.015 * (t > start) * k_pipette) molecules.um-2.s-1.uM-1, Kr = (0.015 * (t > start) * k_pipette) molecules.um-2.s-1.uM-1, k_pipette = 0 s-1
   in M
24. IP3_LibraVIII: LibraVIII_C [C] + IP3_C [C] <=> IP3_LibraVIII_C [C]
   rate = (((Kf * LibraVIII_C) * IP3_C) - (Kr * IP3_LibraVIII_C))
   with Kf = speed_LibraVIII s-1.uM-1, Kr = (speed_LibraVIII * KD_LibraVIII) s-1, speed_LibraVIII = 1 uM-1.s-1, KD_LibraVIII = 0.5 uM
   in C
25. VSP: PIP2_M [M] <=> PI4P_M [M]
   rate = ((Kf * PIP2_M) - (Kr * PI4P_M))
   with Kf = (kVSP * foldPIP2) s-1, Kr = 0 s-1, kVSP = (VSPmax / (1.0 + exp((1.5 * qKT * (V - Vhalf))))) s-1, Vhalf = 0.1 V, V = (Vhold + (( - Vhold + Vstep) * (t > VSP_start) * (t < VSP_end))) V, VSPmax = 0 s-1, qKT = -40.5898 A.s3.kg-1.m-2, VSP_end = 150 s, Vstep = 0.1 V, Vhold = -0.06 V, VSP_start = 50 s
   in M
26. G1beta: Gbeta_M [M] + R_M [M] <=> RGbeta_M [M]
   rate = (((Kf * Gbeta_M) * R_M) - (Kr * RGbeta_M))
   with Kf = KfG1 um2.s-1.molecules-1, Kr = KrG1 s-1
   in M
27. NE_GaP: GaGDP_PLC_M [M] <=> GaGTP_PLC_M [M]
   rate = (4.7 * GaGDP_PLC_M)
   in M
28. IP3Pase_FDH: IP3_C [C] => (nothing)
   rate = (K_IP3ase * IP3_C)
   with K_IP3ase = (0.08 * r_FDH_IP3ase) s-1, r_FDH_IP3ase = 1 s-1
   in C
29. arrestin binding: RLP_M [M] + Arrestin2 [C] <=> RLPA2_M [M]
   rate = ((kf_RLP_M * RLP_M * Arrestin2) - (kr_RLPA_M * RLPA2_M))
   with kr_RLPA_M = ((kr_RLPA_M_basal * (t < start)) + (kr_RLPA_M_stim * (t >= start) * (t <= end)) + (kr_RLPA_M_recovery * (t > end))) s-1, kf_RLP_M = ((kf_RLP_M_basal * (t < start)) + (kf_RLP_M_stim * (t >= start) * (t <= end)) + (kf_RLP_M_recovery * (t > end))) s-1, kr_RLPA_M_recovery = 1e-06 s-1, kr_RLPA_M_basal = 1e-06 s-1, kr_RLPA_M_stim = 1e-06 s-1, kf_RLP_M_stim = 0.003 s-1, kf_RLP_M_recovery = 0 s-1, kf_RLP_M_basal = 0 s-1
   in M
30. r23: Palk_C2 [C] <=> Palk_C3 [C]
   modifiers: IP3_C [C], Ca_C [C]
   rate = ((Kf * Palk_C2) - (Kr * Palk_C3))
   with Kf = (q23 * perms2pers) s-1, Kr = (q32 * perms2pers) s-1, q23 = (alpha23 * p23 * P23) 1, q32 = (alpha32 * p32 * P32) 1, p32 = (((V32 / ((k32 ^ 3.0) + (Ca_nM ^ 3.0))) + b32) * ((Vm32 * (Ca_nM ^ 7.0) / ((km32 ^ 7.0) + (Ca_nM ^ 7.0))) + bm32)) 1, P32 = ((VP32 * (IP3_nM ^ 3.0) / (1.0 + (kp32 * (IP3_nM ^ 3.0)))) + bp32) 1, alpha32 = 50 1, VP32 = 3e-12 1, IP3_nM = (ip3_Palk_scale_factor * IP3_C * uM2nM) 1, bp32 = 0 1, kp32 = 1.5e-10 1, b32 = 0.005 1, km32 = 150 1, V32 = 7e+06 1, bm32 = 0.03 1, k32 = 520 1, Ca_nM = (Ca_C * uM2nM) 1, Vm32 = 1.06 1, p23 = (a23 - (((V23 / ((k23 ^ 2.0) + (Ca_nM ^ 2.0))) + b23) * ((Vm23 * (Ca_nM ^ 5.0) / ((km23 ^ 5.0) + (Ca_nM ^ 5.0))) + bm23))) 1, P23 = ((VP23 / (1.0 + (kp23 * (IP3_nM ^ 3.0)))) + bp23) 1, alpha23 = 1000 1, bp23 = 0.001 1, VP23 = 0.162 1, kp23 = 5e-09 1, Vm23 = 0.3545 1, km23 = 72 1, b23 = 2.2 1, bm23 = 0.042 1, a23 = 0.977517 1, V23 = 1.08e-06 1, k23 = 2000 1, ip3_Palk_scale_factor = 1 1
   in C
31. PIP2bindKCNQ: KCNQ_M [M] + PIP2_M [M] <=> KCNQ_PIP2_M [M]
   rate = ((Kf * PIP2_M * KCNQ_M) - (Kr * KCNQ_PIP2_M))
   with Kr = (KD_PIP2_KCNQ * Kf) s-1, Kf = speed_PIP2_KCNQ um2.molecules-1.s-1, KD_PIP2_KCNQ = KA_PIP2_KCNQ molecules.um-2, KA_PIP2_KCNQ = 2000 molecules.um-2, speed_PIP2_KCNQ = 0.05 um2.molecules-1.s-1
   in M
32. pinching: RLPAC_M [M] + dynamin [C] <=> endocytosis [M]
   rate = (kf_RLPAC_M * RLPAC_M * dynamin / (Kdynamin + dynamin))
   with Kdynamin = 0.2 uM, kf_RLPAC_M = 0 s-1
   in M
33. G2beta: Gbeta_M [M] + RL_M [M] <=> RLGbeta_M [M]
   rate = (((Kf * Gbeta_M) * RL_M) - (Kr * RLGbeta_M))
   with Kf = KfG2 um2.s-1.molecules-1, Kr = KrG2 s-1
   in M
34. PIP2hydr: PIP2_M [M] <=> IP3_C [C] + DAG_M [M]
   modifiers: GaGTP_PLC_M [M], Ca_C [C]
   rate = ((PIP2_M * (PLC_basal + (K_plc * foldPIP2 * GaGTP_PLC_M))) + (PIP2_M * PLC_stim * GaGTP_PLC_M * (Ca_C / (Ca_C + KD_PLC_Ca)) * (t > start) * (t <= end)))
   with PLC_stim = 7 s-1, KD_PLC_Ca = 1, K_plc = ((0.2 * (t >= start) * (t < end)) + (0.2 * (t < start))) um2.molecules-1.s-1
   in M
35. Oxo_appl: AP_conc_EX [EX] <=> AP_EX [EX]
   rate = ((Kf * AP_conc_EX) - (Kr * AP_EX))
   with Kf = (50.0 * (t > start) * (t < end)) s-1, Kr = (50.0 * (t > end)) s-1
   in EX
36. PLCdiss: GaGDP_PLC_M [M] <=> Ga_GDP_M [M] + PLC_M [M]
   rate = ((Kf * GaGDP_PLC_M) - ((Kr * Ga_GDP_M) * PLC_M))
   with Kf = 0.71 s-1, Kr = 0 um2.s-1.molecules-1
   in M
37. G1: R_M [M] + G_GDP_M [M] <=> RG_GDP_M [M]
   rate = (((Kf * R_M) * G_GDP_M) - (Kr * RG_GDP_M))
   with Kf = KfG1 um2.s-1.molecules-1, Kr = KrG1 s-1
   in M
38. GTPase_GaP: GaGTP_PLC_M [M] <=> GaGDP_PLC_M [M]
   rate = ((15.0 * GaGTP_PLC_M * (t < start)) + (15.0 * GaGTP_PLC_M * (t >= start) * (t < end)))
   in M
39. PKC_DAG binding: DAG_M [M] + PKC_cyto [C] <=> PKC_DAG_M [M]
   rate = ((kf_pkc_DAG * PKC_cyto * DAG_M) - (kr_pkc_DAG * PKC_DAG_M))
   with kr_pkc_DAG = 0.06 s-1, kf_pkc_DAG = 0.02 uM-1.s-1
   in M
40. C1bindDAG: C1_dom_C [C] + DAG_M [M] <=> C1_DAG_M [M]
   rate = (((Kf * C1_dom_C) * DAG_M) - (Kr * C1_DAG_M))
   with Kf = speed_DAG_C1 s-1.uM-1, Kr = (KD_DAG_C1 * speed_DAG_C1) s-1
   in M
41. PIP2_buffering: PIP2_M [M] <=> boundPIP2_M [M]
   rate = ((Kf * PIP2_M) - (Kr * boundPIP2_M))
   with Kf = (( - 1.0 + foldPIP2) * speed_buffering) s-1, Kr = speed_buffering s-1, speed_buffering = 1000 s-1
   in M
42. NE_RG: RG_GDP_M [M] <=> GaGTP_M [M] + RGbeta_M [M]
   rate = ((Kf * RG_GDP_M) - ((Kr * GaGTP_M) * RGbeta_M))
   with Kf = 1.5e-05 s-1, Kr = 0 um2.s-1.molecules-1
   in M
43. Cabind_Fura4F: Fura4F_C [C] + Ca_C [C] <=> Ca_Fura4F_C [C]
   rate = (((Kf * Fura4F_C) * Ca_C) - (Kr * Ca_Fura4F_C))
   with Kf = speed_Ca_Fura4F s-1.uM-1, Kr = (speed_Ca_Fura4F * kd_Fura4F) s-1, speed_Ca_Fura4F = 10 uM-1.s-1, kd_Fura4F = 0.14 uM
   in C
44. L2beta: RGbeta_M [M] + AP_EX [EX] <=> RLGbeta_M [M]
   rate = (((Kf * RGbeta_M) * AP_EX) - (Kr * RLGbeta_M))
   with Kf = KfL2 s-1.uM-1, Kr = KrL2 s-1
   in M
45. Arrestin 1: RLP_M [M] + Arrestin1 [C] <=> RLPA1 [M]
   rate = (((Kf * RLP_M) * Arrestin1) - (Kr * RLPA1))
   with Kf = 0.006 s-1.uM-1, Kr = 1e-06 s-1
   in M
46. RLPA1 to clathrin: RLPA1 [M] <=> RLPAC_M [M]
   rate = ((Kf * RLPA1) - (Kr * RLPAC_M))
   with Kf = 0 s-1, Kr = 0 s-1
   in M
47. SERCA_flux_FDH: Ca_C [C] <=> Ca_Ca_store [Ca_store]
   rate = (r_FDH * vP * (Ca_C ^ 2.0) / ((kP ^ 2.0) + (Ca_C ^ 2.0)))
   with kP = 1.3 uM, vP = ((vP_basal * (t < start)) + (vP_stim * (t >= start) * (t < end))) uM.um.s-1, vP_basal = 0.4, vP_stim = 1.6
   in ERM
48. KCNQ2/3: K_EX [EX] <=> K_C [C]
   modifier: KCNQ_PIP2_M [M]
   rate = 0.0
   with carrierValence = 1 1, Popen = 0.5 1, surface = 1500 um2, drivingf = 0.055 V, Hill_gating = 2 1, conductance = 6.5 1.0E-12 S
   in M
49. SERCA_Palk: Ca_C [C] <=> Ca_Ca_store [Ca_store]
   rate = (Palk_Vserca * r_Palk * (Ca_C ^ 2.0) / ((Kserca ^ 2.0) + (Ca_C ^ 2.0)))
   with Palk_Vserca = 1e-12 uM.um.s-1, Kserca = 0.4 uM
   in ERM
50. leak_Palk: Ca_C [C] <=> Ca_Ca_store [Ca_store]
   rate = - (r_Palk * Palk_ker * (Ca_Ca_store - Ca_C))
   with Palk_ker = 0.0001554 um.s-1
   in ERM
51. IP3R_flux_FDH: Ca_C [C] <=> Ca_Ca_store [Ca_store]
   modifier: IP3_C [C]
   rate = - (r_FDH * Jmax2 * (1.0 - (Ca_C / Ca_Ca_store)) * pow((h * IP3_C * Ca_C / (IP3_C + KD_IP3_IP3R) / (Ca_C + KD_act_Ca_IP3R)),3.0))
   with Jmax2 = 75 uM.um.s-1
   in ERM
52. RyR_Palk: Ca_C [C] <=> Ca_Ca_store [Ca_store]
   rate = - (r_Palk * Palk_kRyR * PRyR * (Ca_Ca_store - Ca_C))
   with Palk_kRyR = 0.01 um.s-1, PRyR = (winf * (1.0 + ((Ca_C ^ 3.0) / (Kb ^ 3.0))) / (1.0 + ((Ka ^ 4.0) / (Ca_C ^ 4.0)) + ((Ca_C ^ 3.0) / (Kb ^ 3.0)))) 1, Ka = 0.372 uM, Kb = 0.636 uM, winf = ((1.0 + ((Ka ^ 4.0) / (Ca_C ^ 4.0)) + ((Ca_C ^ 3.0) / (Kb ^ 3.0))) / (1.0 + (1.0 / Kc) + ((Ka ^ 4.0) / (Ca_C ^ 4.0)) + ((Ca_C ^ 3.0) / (Kb ^ 3.0)))) 1, Kc = 0.0057 1
   in ERM
53. IP3R_Palk: Ca_C [C] <=> Ca_Ca_store [Ca_store]
   modifier: Palk_O4 [C]
   rate = - (r_Palk * Palk_kIP3R * Palk_O4 * removeuM * (Ca_Ca_store - Ca_C))
   with Palk_kIP3R = 0.04 um.s-1
   in ERM
54. ER_leak_flux_FDH: Ca_C [C] <=> Ca_Ca_store [Ca_store]
   rate = - (r_FDH * vL * (1.0 - (Ca_C / Ca_Ca_store)) * r_FDH)
   with vL = 0 uM.um.s-1
   in ERM

Parameters
KfL1 = (KrL1 / KL1) uM-1.s-1; KrL1 = 5.55556 s-1; KfG1 = (0.1 * KfG2) um2.molecules-1.s-1; KfG2 = 0.0026666 um2.molecules-1.s-1; KrG2 = 0.68 s-1; KfL2 = KfL1 uM-1.s-1; KrL2 = (KL2 * KfL2) s-1; allRL = (RL_M + RLG_GDP_M + RLGbeta_M) molecules.um-2; KrG1 = (KfG1 * KG1) s-1; alpha = 100 1; KL1 = 40 uM; KL2 = 2 uM
KG1 = (KG2 * alpha) molecules.um-2; KG2 = (KrG2 / KfG2) molecules.um-2; allRGbeta = (RG_GDP_M + RLG_GDP_M + RLGbeta_M + RGbeta_M) molecules.um-2; allGabg = (G_GDP_M + RG_GDP_M + RLG_GDP_M) molecules.um-2; allGaPLC = (GaGTP_PLC_M + GaGDP_PLC_M) molecules.um-2; allPIP2M = (PIP2_M + KCNQ_PIP2_M + PH_YFP_PIP2_M + boundPIP2_M) molecules.um-2; allPH_cytoplasm = (PH_YFP_C + IP3_PH_YFP_C) uM; speed_PH_PIP2 = 1 uM-1.s-1; KD_PH_PIP2 = 0.1 uM; speed_PH_IP3 = 10 uM-1.s-1; KD_PH_IP3 = 0.1 uM; K_plc = 0.2 um2.molecules-1.s-1
PLC_basal = 0.0001 s-1; start = 100 s; end = 1000 s; foldPIP2 = 3 1; KD_act_Ca_IP3R = 0.2 uM; KD_IP3_IP3R = 0.1 uM; IP3R = pow((h * IP3_C * Ca_C / (IP3_C + KD_IP3_IP3R) / (Ca_C + KD_act_Ca_IP3R)),3.0) 1; KD_DAG_C1 = 2 uM; speed_DAG_C1 = 10 uM-1.s-1; activePKC = (DAG_M * PIP2_M / ((DAG_M + (1000.0 * KD_DAG_C1)) * (PIP2_M + (1000.0 * KD_PH_PIP2)))) 1; h = (noninactiveIP3R / (noninactiveIP3R + inactiveIP3R)) 1; stim_4k = (stim_4k_max / (1.0 + exp( - (277.77777777777777 * ( - 0.0175 + OxoMforKinases))))) s-1
stim_4k_max = 0.15 s-1; stim_5K_max = 5.75 s-1; stim_5k = (stim_5K_max / (1.0 + exp( - (277.77777777777777 * ( - 0.0175 + OxoMforKinases))))) s-1; tau_stim_onset = 1 s; tau_stim_recovery = 5 s; k5k_base = 0.0181 s-1; OxoMforKinases = 0 uM; all_IP3 = (IP3_C + IP3_LibraVIII_C + IP3_PH_YFP_C) uM; r_FDH = 1 1; r_Palk = 0 1; perms2pers = 1000 s-1; uM2nM = 1000 uM-1
removeuM = 1 uM-1; kf_R_M = 0.0001 s-1; kr_RP_M = 2 s-1; Kp2 = 0.2 molecules.um-2; kf_R_M_stim = 0.01

This is JungSR_PAR2_desensitization2015 (Virtual Cell model, repository virtualcell/vcdb).



cloned from 'hillelab: JungSR_PAR2_desensitization2015' owned by user jsr007
cloned from 'SeungRyoung2013' owned by user bfalken
cloned from 'FalkenburgerDicksonHille2013' owned by user hillelab
cloned from 'FDH2011' owned by user bfalken
model published as Falkenburger, Jensen, Hille, Journal of General Physiology, Feb. 2010. 
Application of Oxo-M is from t=100-130 s.
Activation of VSP is from t =100-102 s.